Organism: Homo sapiens
Source: CORUM
Cell line: COS-7 cells; HEK293A cells
Purification: bioluminescence resonance energy transfer; immunostaining
Reference: PMID 35256936

Subunits (2):
- RAMP3 (receptor activity modifying protein 3): Receptor activity-modifying protein 3
- GHRHR (growth hormone releasing hormone receptor): GHRH receptor splice variant 1

Complex: GHRHR(SV1)-RAMP3 complex
Receptor activity-modulating proteins (RAMPs) are accessory molecules that form complexes with specific G protein-coupled receptors (GPCRs) and modulate their functions. RAMPs modulate both G protein dependent and independent signal transduction among the glucagon receptor family members in a receptor-specific manner (PMID: 35256936).
Synonyms: GHRHR splice variant 1-RAMP3 complex
Functions: G-protein alpha-subunit binding; G protein-coupled receptor signaling pathway; cAMP-mediated signaling; arrestin family protein binding
